Kinetic measurements of one enzymatic reaction
Escherichia coli: acetylornithine deacetylase (EC 3.5.1.16), argE (P23908). Source: Mechanistic analysis of the argE-encoded N-acetylornithine deacetylase (PMID 10684608).
  - forward direction; cofactor Co2+; rate law Michaelis-Menten; recombinant; pH 7, 25 °C; kcat 420 ± 40 s^-1, Km(N-Acetyl-L-leucine) 0.007 ± 0.001 M, concentration(N-Acetyl-L-leucine) 0 to 0.05 M, kcat/Km(N-Acetyl-L-leucine) 6e+04 M^-1 s^-1, concentration(Co2+) 0.0001 M
Lactococcus lactis subsp. cremoris: aminoacylase (EC 3.5.1.14), Q9AH13. Source: Purification and characterisation of a lactococcal aminoacylase (PMID 12682714).
  - forward direction; rate law Michaelis-Menten; recombinant; pH 7, 30 °C; concentration(unknown compound) 0.02 mg/ml, Km(N-Acetyl-L-leucine) 0.0023 ± 0.0001 M, Vmax 0.00377 ± 0.0002617 mol s^-1 g^-1, concentration(N-Acetyl-L-leucine) 0.001 to 0.04 M

Reaction: H2O + N-Acetyl-L-leucine <-> L-Leucine + Acetate (SABIO-RK)